Causal activity model. Organism: Xenopus laevis.

1. activity of pnhd.L [PMID 32859582]
   part of: mesoderm development [PMID 32859582]
2. activity of wnt8a.L [PMID 32859582]
   part of: mesoderm development [PMID 32859582]
3. activity of fgf2.L [PMID 32859582]
   part of: mesoderm development [PMID 32859582]

Gene products: fgf2.L, pnhd.L, wnt8a.L

Model: Pinhead signaling in mesoderm development in Xenopus